Pathway figure: Sulfate radicals enable a non-enzymatic Krebs cycle precursor
Paper: Sulfate radicals enable a non-enzymatic Krebs cycle precursor. Markus A. Keller, et al. Nat Ecol Evol. 2017 Mar 13;1:0083. PMC5455955, F1

Caption: A) Reaction scheme of the TCA cycle, including a canonical topology for the Krebs cycle the glyoxylate shunt and the succinic semialdehyde pathway. B) TCA intermediates are considerably stable in 70°C water; no reactivity is detected within 5 hours, except for oxaloacetate which forms pyruvate (). C) An Archean sediment-like transition metal mixture increases reactivity. Isocitrate forms α-ketoglutarate, succinate and pyruvate, while α-ketoglutarate forms succinate ().D) Reactions as identified (C) projected to a TCA cycle graph. α-hydroxyl and α-keto moieties that allow specific interaction with ferrous iron are indicated in red.
